Ortholog: taxol side chain-2'-hydroxylase
KEGG ortholog K28368
Symbol: TB506
EC: 1.14.14.193

Reactions catalysed:
  3'-N-Debenzoyl-2'-deoxytaxol + [Reduced NADPH---hemoprotein reductase] + Oxygen <=> 3'-N-Debenzoyltaxol + [Oxidized NADPH---hemoprotein reductase] + H2O (R08173)

Pathways:
  Diterpenoid biosynthesis (map00904)
  Metabolic pathways (map01100)
  Biosynthesis of secondary metabolites (map01110)

Functional classification:
  Enzymes > 1. Oxidoreductases > 1.14  Acting on paired donors, with incorporation or reduction of molecular oxygen > 1.14.14  With reduced flavin or flavoprotein as one donor, and incorporation of one atom of oxygen into the other donor > 1.14.14.193  taxol side chain-2'-hydroxylase

References:
  Long RM and Croteau R. Preliminary assessment of the C13-side chain 2'-hydroxylase involved in taxol biosynthesis. Biochem Biophys Res Commun 338:410-7 (2005) doi:10.1016/j.bbrc.2005.08.119
  Sanchez-Munoz R et al. A Novel Hydroxylation Step in the Taxane Biosynthetic Pathway: A New Approach to Paclitaxel Production by Synthetic Biology. Front Bioeng Biotechnol 8:410 (2020) doi:10.3389/fbioe.2020.00410
